Hh-signaling pathway
The therapeutic potential of modulators of the Hedgehog-Gli signaling pathway. Barbara Stecca, et al. J Biol. 2002;1(2):9-9. PMC137069, Figure 1

The Hh-signaling pathway. (a) A diagram of the Hh-signaling pathway, showing the site of action of the agonists (green) and antagonists (red) discussed in the text, as well as many additional factors that affect the pathway. Abbreviations: CK1, Casein kinase 1; Cos2, Costal2 ; Dyrk1, dual-specificity Yak1-related kinase 1; GSK3, Glycogen synthase kinase 3; Fu, Fused; Gas1, growth arrest specific 1; Hh, Hedgehog; Hip, Hedgehog-interacting protein 1; Rab23, a Rab-family Ras-like GTPase associated with vesicle traffic; Ptc, Patched1; PKA, Protein kinase A; Smo, Smoothened; SuFu, Suppressor of Fused. (b) A schematic generalized view of the regulation of Gli activator (Gli-act) and Gli repressor (Gli-rep) forms by Hh signaling. See [-] for further details.

Possible Homo sapiens genes, matched automatically to the figure's text: HIP1, GAS1, SMO, SUFU, RAB23
